EC 4.4.1.9: L-3-cyanoalanine synthase (BRENDA) (part 2 of 2)
Reaction: L-cysteine + hydrogen cyanide = L-3-cyanoalanine + hydrogen sulfide

kcat:
- 0.43 s-1 for hydrogen sulfide (pH 8.5, 31°C); Pieris rapae [van Ohlen 2016]
- 0.43 s-1 for L-cysteine (pH 8.5, 31°C); Pieris rapae [van Ohlen 2016]
- 1.5 s-1 for Na2S (30°C, pH 8.0); Arabidopsis thaliana [Yamaguchi 2000]
- 1.69 s-1 for L-cysteine (pH 8.5, 31°C); Pieris rapae [van Ohlen 2016]
- 10.25 s-1 for hydrogen sulfide (pH 8.5, 31°C); Pieris rapae [van Ohlen 2016]
- 2 s-1 for O-acetyl-L-serine (30°C, pH 8.0); Arabidopsis thaliana [Yamaguchi 2000]
- 2.17 s-1 for KCN (30°C, pH 10.0); Arabidopsis thaliana [Yamaguchi 2000]
- 2.67 s-1 for L-cysteine (30°C, pH 10.0); Arabidopsis thaliana [Yamaguchi 2000]
- 2.94 s-1 for KCN (30°C, pH 10.0); Arabidopsis thaliana [Yamaguchi 2000]
- 2135 s-1 for L-cysteine (pH 8.5, 37°C, recombinant His-tagged enzyme); Tetranychus urticae [Wybouw 2014]
- 3-6 s-1 for L-cysteine (30°C, pH 10.0); Arabidopsis thaliana [Yamaguchi 2000]
- 38.9 s-1 for L-cysteine (recombinant enzyme, pH 9.0, 25°C); Glycine max [Yi 2012]
- 39.2 s-1 for hydrogen cyanide (recombinant enzyme, pH 9.0, 25°C); Glycine max [Yi 2012]
- 7.49 s-1 for L-cysteine (pH 8.5, 31°C); Pieris rapae [van Ohlen 2016]

kcat/KM:
- 150.8 mM-1 s-1 for hydrogen cyanide (recombinant enzyme, pH 9.0, 25°C); Glycine max [Yi 2012]
- 48.02 mM-1 s-1 for L-cysteine (recombinant enzyme, pH 9.0, 25°C); Glycine max [Yi 2012]

Specific activity:
- 0.19 nmol H2S/g fresh weight/min, susceptible to quinclorac biotype, after quinclorac treatment, pH 8.5, 30°C; Digitaria ischaemum [Abdallah 2006]
- 0.61 nmol H2S/g fresh weight/min, susceptible to quinclorac biotype, pH 8.5, 30°C; Digitaria ischaemum [Abdallah 2006]
- 2.17 nmol H2S/g fresh weight/min, resistant to quinclorac biotype, after quinclorac treatment, pH 8.5, 30°C; Digitaria ischaemum [Abdallah 2006]
- 2.26 nmol H2S/g fresh weight/min, resistant to quinclorac biotype, pH 8.5, 30°C; Digitaria ischaemum [Abdallah 2006]
- activity is the highest in the latex cytosol, while it is the lowest in the latex pellet and the bark extract; Hevea brasiliensis [Kongsawadworakul 2009]
- 0.00034 µmol/min/mg (latex pellet); Hevea brasiliensis [Kongsawadworakul 2009]
- 0.00052 µmol/min/mg (inner bark); Hevea brasiliensis [Kongsawadworakul 2009]
- 0.00216 µmol/min/mg; Zonocerus variegatus [Ogunlabi 2007]
- 0.003 µmol/min/mg (immobilized enzyme); Vicia sativa [Svenson 1977]
- 0.0043 µmol/min/mg (latex cytosol); Hevea brasiliensis [Kongsawadworakul 2009]
- 0.0375 µmol/min/mg (purified enzyme); Zonocerus variegatus [Ogunlabi 2007]
- 0.25 µmol/min/mg (substrate L-cysteine); Solanum tuberosum [Maruyama 2001]
- 0.4 µmol/min/mg (substrate O-acetyl-L-serine); Arabidopsis thaliana, Spinacia oleracea [Hatzfeld 2000]
- 0.43 µmol/min/mg (substrate O-acetyl-L-serine); Solanum tuberosum [Maruyama 2001]
- 111.3 µmol/min/mg (recombinant enzyme from Saccharomyces cerevisiae, after 750fold purification); Oryza sativa [Lai 2009]
- 120 µmol/min/mg; Vicia sativa subsp. nigra [Ikegami 1989]
- 12830 µmol/min/mg; Solanum tuberosum [Maruyama 2000]
- 13.3 µmol/min/mg (wild type enzyme, after 750fold purification); Oryza sativa [Lai 2009]
- 132 µmol/min/mg; Lathyrus latifolius [Ikegami 1988a]
- 157 µmol/min/mg (substrate L-cysteine); Spinacia oleracea [Hatzfeld 2000]
- 181 µmol/min/mg (recombinant enzyme from Arabidopsis thaliana, after 750fold purification); Oryza sativa [Lai 2009]
- 212 µmol/min/mg; Spinacia oleracea [Ikegami 1988b]
- 323.8 µmol/min/mg; Lupinus sp. [Hendickson 1971]
- 33.8 µmol/min/mg; Lupinus sp. [Hendickson 1971, Hendrickson 1969]
- 38 µmol/min/mg; Xanthium pennsylvanicum [Hasegawa 1995]
- 43.5 µmol/min/mg; Lupinus sp. [Akopyan 1975]
- 483 µmol/min/mg; Geobacillus stearothermophilus [Omura 2003]
- 49.5 µmol/min/mg (substrate O-acetyl-L-serine); Solanum tuberosum [Maruyama 2001]
- 6.84 µmol/min/mg (pH 8.5, 37°C, purified recombinant His-tagged enzyme); Tetranychus urticae [Wybouw 2014]
- 62.1 µmol/min/mg (substrate L-cysteine); Arabidopsis thaliana [Hatzfeld 2000]
- 66.2 µmol/min/mg (substrate L-cysteine); Solanum tuberosum [Maruyama 2001]

Function:
- comparison of the open active site wild-type enzyme and the closed active site K95A mutant monomer structures, overview; Glycine max [Yi 2012]
- rice seedling take up ferri-cyanide and KCN, but metabolism of KCN in rice seedlings is largely proceeded through the beta-cyanoalanine pathway, while ferricyanide is assimilated through an unreported degradation pathway.; Oryza sativa [Yu 2012]
- evolution (the ability of Pierid species to safely handle cyanide contributed to the primary host shift from Fabales to Brassicales that occured about 75 million years ago and was followed by Pierid species diversification); Pieris rapae [Stauber 2012]
- evolution (the enzyme is a member of the beta-substituted alanine synthase (BSAS) family, structure and substrate specificity comparisons with another family member, O-acetylserine sulfhydrylase, EC 2.5.1.47, from Glycine max. This enzyme prefers O-acetylserine versus Cys by 23fold and sulfide by 270fold over CN-); Glycine max [Yi 2012]
- evolution (the gene encoding the enzyme was transferred to the genome of the spider mite Tetranychus urticae perhaps a few hundred million years ago, it is horizontally acquired from bacteria. An equivalent gene is also found in moths and butterflies, which explains why these insects can thrive on plants that produce hydrogen cyanide. Lateral gene transfer from bacteria to animals, overview); Tetranychus urticae [Wybouw 2014]
- malfunction (enzyme knockout leads to an increased level of cyanide in the roots and leaves and a severe defect in root hair morphogenesis, suggesting that cyanide acts as a signaling factor in root developmen. The CYS-C1 loss-of-function mutation is not toxic for the plant); Arabidopsis thaliana [Garcia 2014]
- physiological function (T-DNA insertion mutants of the mitochondrial beta-cyanoalanine synthase CYS-C1 are defective in root hair formation and accumulate cyanide in root tissues. The root hair defect is phenocopied in wild-type plants by the exogenous addition of cyanide to the growth medium and is reversed by the addition of hydroxocobalamin or by genetic complementation with the CYS-C1 gene. Hydroxocobalamin not only recovers the root phenotype of the mutant but also the formation of reactive oxygen species at the initial step of root hair tip growth. Cyanide accumulation acts as a repressive signal for several genes encoding enzymes involved in cell wall rebuilding and the formation of the root hair tip as well as genes involved in ethylene signaling and metabolism); Arabidopsis thaliana [Garcia 2010]
- physiological function (cyanide must be rapidly detoxified and metabolized by the plant to maintain the concentration below toxic levels in Arabidopsis plants through the mitochondrial beta-cyanoalanine synthase. During compatible and incompatible plant-bacteria interactions, cyanide accumulation and CYS-C1 gene expression are negatively correlated. Enzyme mutation increases both plant tolerance to biotrophic pathogens and their susceptibility to necrotrophic fungi. The enzyme is essential for maintaining non-toxic concentrations of cyanide in the mitochondria to facilitate cyanide's role in signaling); Arabidopsis thaliana [Garcia 2014]
- physiological function (exposure of seedlings to 100 microM KCN for 4 d in nitrogen-replete or nitrogen-free nutrient solution. Activity of both cyanoalanine synthase and asparaginase is significantly higher for the nitrogen-free cyanide-containing solution as compared to plants from the nitrogen-replete solution. The cyanide treatment in the presence of nitrogen is generally intermediate to these two other treatments but is not significantly different from the control treatment); Triticum aestivum [Machingura 2010]
- physiological function (the enzyme detoxifies cyanide, larvae incorporate cyanide into beta-cyanoalanine and thiocyanide); Pieris rapae [Stauber 2012]
- physiological function (the enzyme is responsible for detoxification of cyanide to beta-cyanoalanine in the spider mite); Tetranychus urticae [Wybouw 2014]

Localisation:
- not: vacuole and chloroplast fractions; Hordeum vulgare [Wurtele 1985]
- cytosol; Zonocerus variegatus, Hevea brasiliensis, Tetranychus urticae [Ogunlabi 2007, Kongsawadworakul 2009, Wybouw 2014]
- mitochondrial matrix; Arabidopsis thaliana [Garcia 2014]
- mitochondrion; Hordeum vulgare, Lupinus sp., Trichoplusia ni, Spodoptera eridania, Xanthium pennsylvanicum, Arabidopsis thaliana, Spinacia oleracea, Nicotiana tabacum, Oryza sativa [Wurtele 1985, Hendickson 1971, Hendrickson 1968, Hendrickson 1969, Meyers. 1991, Maruyama 1998, Hasegawa 1995, Yamaguchi 2000, Hatzfeld 2000, Liang 2001, Lai 2009, Garcia 2010]
- mitochondrion (phylogenetic analysis); Manihot esculenta [Marrero-Degro 2011]
- mitochondrion (the enzyme has a mitochondrial localization sequence); Glycine max [Yi 2012]

Source tissue:
- bark; Hevea brasiliensis [Kongsawadworakul 2009]
- bark (activity in the rubber tree latex cytosol is almost 10fold higher than in the bark); Hevea brasiliensis [Kongsawadworakul 2009]
- bud (6.2 times and 2.5 times higher levels than in tubers and leaves, respectively); Solanum tuberosum [Maruyama 2001]
- cotyledon; Lupinus sp. [Hendickson 1971, Hendrickson 1968]
- fruit; Malus domestica [Han 2007]
- gut; Zonocerus variegatus [Ogunlabi 2007]
- gut (of larvae); Pieris rapae [van Ohlen 2016]
- larva; Paropsis atomaria [Nahrstedt 1986]
- larva (association of Pierid butterflies and plants of the Brassicales, Pierid rapae larvae develop on transgenic Arabidopsis plants with ectopic production of the cyanogenic glucoside dhurrin without ill effects. Larvae are fed on Arabidopsis thaliana Col-0 leaves to which either benzylglucosinolate or 2-phenylethylglucosinolate as exogenous glucosinolates are applied); Pieris rapae [Stauber 2012]
- latex (activity in the rubber tree latex cytosol is almost 10fold higher than in the bark); Hevea brasiliensis [Kongsawadworakul 2009]
- latex (cytosol, pellet); Hevea brasiliensis [Kongsawadworakul 2009]
- leaf; Lathyrus latifolius, Hordeum vulgare, Pisum sativum, Zea mays, Allium ampeloprasum, Sorghum bicolor, Sorghum bicolor subsp. drummondii, Spinacia oleracea, Solanum tuberosum, Nicotiana tabacum [Ikegami 1988a, Wurtele 1985, Wurtele 1984, Warrilow 2000, Maruyama 2001, Warrilow 2002, Liang 2001]
- leaf (activity of CAS is induced upon drought stress or exposure to KCN); Nicotiana tabacum [Liang 2003]
- leaf (highest mRNA levels in mature rosette leaves); Arabidopsis thaliana [Yamaguchi 2000]
- leaf (low level); Solanum lycopersicum [Takahashi 2006]
- mesophyll; Pisum sativum, Zea mays, Allium ampeloprasum, Sorghum bicolor, Sorghum bicolor subsp. drummondii [Wurtele 1984]
- plant epidermis; Pisum sativum, Zea mays, Allium ampeloprasum, Sorghum bicolor, Sorghum bicolor subsp. drummondii [Wurtele 1984]
- root; Zea mays, Nicotiana tabacum, Oryza sativa [Stulen 1979, Liang 2001, Yu 2012]
- root (abundant); Solanum lycopersicum [Takahashi 2006]
- root (activity of CAS is induced upon drought stress or exposure to KCN); Nicotiana tabacum [Liang 2003]
- root (seedling root, activity of beta-cyanoalanine synthase is 2- to 3-fold higher in extracts from roots of wheat than from shoots); Triticum aestivum [Machingura 2010]
- seed; Vicia sativa subsp. nigra, Hordeum vulgare, Cucumis sativus, Allium cepa, Oryza sativa, Xanthium pennsylvanicum [Ikegami 1989, Hasegawa 1995]
- seedling; Lupinus sp., Vicia sativa, Hevea brasiliensis, Xanthium pennsylvanicum, Arabidopsis thaliana, Nicotiana tabacum, Oryza sativa, Triticum aestivum [Ikegami 1989, Svenson 1977, Akopyan 1975, Hendrickson 1969, Selmar 1988, Maruyama 1998, Yamaguchi 2000, Liang 2001, Lai 2009, Machingura 2010, Yu 2012]
- shoot; Lupinus sp., Echinochloa crus-galli, Oryza sativa [Hendickson 1971, Chon 2008, Yu 2012]
- shoot (seedling shoot, activity of beta-cyanoalanine synthase is 2- to 3-fold higher in extracts from roots of wheat than from shoots); Triticum aestivum [Machingura 2010]
- stem; Lathyrus latifolius [Ikegami 1988a]
- stem (low level); Solanum lycopersicum [Takahashi 2006]
- tuber; Solanum tuberosum [Wen 1997, Maruyama 2001, Maruyama 2000]

Variants:
- K95A (site-directed mutagenesis, inactive mutant); Glycine max [Yi 2012]

Subunits:
- x * 34800, calculated from sequence; Pieris rapae [van Ohlen 2016]
- x * 35000, calculated from sequence; Pieris rapae [van Ohlen 2016]
- x * 35100, calculated from sequence; Pieris rapae [van Ohlen 2016]
- x * 37600, immunoblot; Solanum tuberosum [Maruyama 2001]
- x * 38200, immunoblot; Solanum tuberosum [Maruyama 2001]
- dimer (2 * 28000, SDS-PAGE); Lathyrus latifolius [Ikegami 1988a]
- dimer (2 * 30000, SDS-PAGE); Spinacia oleracea [Ikegami 1988b]
- dimer (2 * 33500, SDS-PAGE); Spinacia oleracea [Warrilow 2000]
- dimer (2 * 34000, SDS-PAGE); Geobacillus stearothermophilus [Omura 2003]
- dimer (2 * 35000, SDS-PAGE); Chromobacterium violaceum [Macadam 1984]
- dimer (2 * 37000, SDS-PAGE); Solanum tuberosum [Maruyama 2000]
- dimer (The N-terminal domain (residues 94 to 197) is formed by a central beta-sheet (beta3 to beta5) surrounded by four alpha-helices (alpha1 to alpha4). In between the two domains, alpha5 (residues 195 to 2019) spans both halves of the structure. The C-terminal domain consists of a short beta-sheet (beta1 to beta2, residues 51 to 93) and a larger beta-sheet (beta6 to beta8) surrounded by three alpha-helices (alpha6 to alpha8). An additional alpha-helix (alpha9) forms part of the dimer interface by packing against alpha2 and alpha3 of the adjoining monomer); Glycine max [Yi 2012]
- homodimer (2 * 23250, SDS-PAGE); Zonocerus variegatus [Ogunlabi 2007]
- homodimer (2 * 40000, SDS-PAGE); Oryza sativa [Lai 2009]
- monomer; Lupinus sp. [Ikegami 1989]

Molecular weight:
- 23250 Da (2 * 23250, SDS-PAGE); Zonocerus variegatus [Ogunlabi 2007]
- 28000 Da (2 * 28000, SDS-PAGE); Lathyrus latifolius [Ikegami 1988a]
- 30000 Da (2 * 30000, SDS-PAGE); Spinacia oleracea [Ikegami 1988b]
- 33500 Da (2 * 33500, SDS-PAGE); Spinacia oleracea [Warrilow 2000]
- 34000 Da (2 * 34000, SDS-PAGE); Geobacillus stearothermophilus [Omura 2003]
- 35000 Da (2 * 35000, SDS-PAGE); Chromobacterium violaceum [Macadam 1984]
- 37000 Da (2 * 37000, SDS-PAGE); Solanum tuberosum [Maruyama 2000]
- 37600 Da (x * 37600, immunoblot); Solanum tuberosum [Maruyama 2001]
- 38200 Da (x * 38200, immunoblot); Solanum tuberosum [Maruyama 2001]
- 40000 Da (2 * 40000, SDS-PAGE); Oryza sativa [Lai 2009]
- 40500 Da (sequence analysis); Malus domestica [Han 2007]
- 40900 Da (sequence analysis); Malus domestica [Han 2007]
- 52000 Da; Priestia megaterium [Gupta 2010]
- 52000-53000 Da (gel filtration); Lupinus sp. [Ikegami 1989, Akopyan 1975, Hendickson 1971, Hendrickson 1969]
- 54000 Da (gel filtration); Vicia sativa subsp. nigra, Solanum tuberosum [Ikegami 1989, Maruyama 2000]
- 552300 Da (gel filtration); Zonocerus variegatus [Ogunlabi 2007]
- 56000 Da (gel filtration); Lathyrus latifolius [Ikegami 1988a]
- 60000 Da (gel filtration); Spinacia oleracea [Ikegami 1988b]
- 60000-70000 Da (gel filtration); Priestia megaterium [Castric 1971]
- 70000 Da (gel filtration); Chromobacterium violaceum, Geobacillus stearothermophilus [Macadam 1984, Omura 2003]

pH optimum:
- 10; Spinacia oleracea [Warrilow 2000]
- 10.5 (cytosolic enzyme); Xanthium pennsylvanicum [Hasegawa 1995]
- 7-9.5 (dissolved); Vicia sativa [Svenson 1977]
- 8; Geobacillus stearothermophilus [Omura 2003]
- 8-9; Solanum tuberosum [Maruyama 2000]
- 8.5 (activity in phosphate buffer and Tris-HCl buffer); Zonocerus variegatus [Ogunlabi 2007]
- 8.5 (assay at); Tetranychus urticae [Wybouw 2014]
- 8.5 (immobilized); Vicia sativa [Svenson 1977]
- 8.5-9.2; Escherichia coli [Guilbault 1972]
- 8.5-9.5; Vicia sativa [Svenson 1977]
- 8.8-9.5; Lupinus sp. [Ikegami 1989]
- 8.9 (assay at); Hevea brasiliensis [Kongsawadworakul 2009]
- 9 (activity in borate buffer); Zonocerus variegatus [Ogunlabi 2007]
- 9 (assay at); Glycine max [Yi 2012]
- 9-9.5; Spinacia oleracea [Ikegami 1988b]
- 9.1; Lathyrus latifolius [Ikegami 1988a]
- 9.15; Chromobacterium violaceum [Macadam 1984]
- 9.4-9.5; Vicia sativa subsp. nigra [Ikegami 1989]
- 9.5; Lupinus sp. [Hendickson 1971, Hendrickson 1969]
- 9.5 (assay at); Oryza sativa [Yu 2012]
- 9.5 (mitochondrial enzyme); Xanthium pennsylvanicum [Hasegawa 1995]

pH range:
- 10-11.5 (sharp decrease in activity below pH 10.0, 15% of maximal activity at pH 11.5); Spinacia oleracea [Warrilow 2000]
- 4.5-10.5 (approx. 50% of maximal activity at pH 4.5 and pH 10.5, respectively); Geobacillus stearothermophilus [Omura 2003]
- 5-11; Zonocerus variegatus [Ogunlabi 2007]
- 7.2-10.8; Chromobacterium violaceum [Macadam 1984]
- 7.5-11; Lupinus sp. [Hendrickson 1969]
- 7.5-13; Escherichia coli [Guilbault 1972]

Temperature optimum:
- 25 °C (assay at); Glycine max [Yi 2012]
- 30 °C; Vicia sativa, Zonocerus variegatus [Svenson 1977, Ogunlabi 2007]
- 35 °C (assay at); Hevea brasiliensis [Kongsawadworakul 2009]
- 37 °C (assay at); Tetranychus urticae [Wybouw 2014]
- 45 °C; Geobacillus stearothermophilus [Omura 2003]

Temperature range:
- 25-40 °C; Vicia sativa [Svenson 1977]

pI:
- 4.7 (isoelectric focusing); Priestia megaterium [Gupta 2010]

pH stability:
- 8-8.5 (highest stability); Vicia sativa [Svenson 1977]

Thermal stability:
- activity reduces to near zero at 45°C; Zonocerus variegatus [Ogunlabi 2007]
- 60 °C (stable for 30 min at pH 6.0-10.0); Geobacillus stearothermophilus [Omura 2003]
- 70 °C (no loss of activity after 30 min at pH 7.5); Geobacillus stearothermophilus [Omura 2003]

Storage:
- immobilized enzyme, 6°C, 10% loss of activity after 70 days; Vicia sativa [Svenson 1977]
- stable at -20°C; Lupinus sp. [Ikegami 1989]
- stable for more than 1 month at -20°C; Lupinus sp. [Akopyan 1975]

Crystal structure:
- purified recombinant wild-type and K95A mutant enzymes, hanging drops vapor diffusion method , 0004 ml of 10-12 mg/ml protein solution is mixed with an equal volume of crystallization solution containing 10% PEG 8000, 0.2 M NaCl, and 0.1 sodium/potassium phosphate, pH 7.0, and 0.2 M MgSO4, at 4°C over a 0.7 mL reservoir. The K95A mutant is crystallized in similar drops from a solution containing 20% PEG 3350, 0.2 M potassium citrate, pH 7.5, X-ray diffraction structure determination and analysis at 2.50 A and 1.77 A resolution, respectively, molecular replacement; Glycine max [Yi 2012]

Cloning:
- expressed in Arabidopsis thaliana and in Saccharomyces cerevisiae; Oryza sativa [Lai 2009]
- expression in Escherichia coli; Geobacillus stearothermophilus, Arabidopsis thaliana, Spinacia oleracea, Manihot esculenta [Omura 2003, Yamaguchi 2000, Hatzfeld 2000, Marrero-Degro 2011]
- expression of PCAS-1 in Escherichia coli; Solanum tuberosum [Maruyama 2001]
- expression of PCAS-2 in Escherichia coli; Solanum tuberosum [Maruyama 2001]
- full-length MdCAS2 cDNA clones introduced into plasmid pMAL-c2X, expressed in Escherichia coli BL21 (DE3); Malus domestica [Han 2007]
- full-length pMdCAS1 cDNA clones introduced into plasmid pMAL-c2X, expressed in Escherichia coli BL21 (DE3); Malus domestica [Han 2007]
- gene Tu-CAS , DNA and amino acid sequence determination and analysis, phylogenetic analysis, recombinant expression of N-terminally His-tagged enzyme in Escherichia coli; Tetranychus urticae [Wybouw 2014]
- recombinant enzyme expression as N-terminally His-tagged, functional dimeric type and mutant enzyme proteins lacking the mitochondrial localization sequence; Glycine max [Yi 2012]

Purification:
- 80% acetone, ammonium sulfate, DEAE Sephacel, Mono Q, Resource PHE, preparative electrophoresis, TSK gel 3000; Solanum tuberosum [Maruyama 2000]
- ammonium sulfate, ethanol, heat, DEAE-Cellulofine, gel filtration, Phenyl-Sepharose; Geobacillus stearothermophilus [Omura 2003]
- anti-GFP microbead immunopurification and Mono Q colum chromatography; Oryza sativa [Lai 2009]
- by ion-exchange chromatography and gel filtration; Zonocerus variegatus [Ogunlabi 2007]
- recombinant AtcysC1; Arabidopsis thaliana [Yamaguchi 2000]
- recombinant functional N-terminally His-tagged wild-type and mutant enzymes lacking the mitochondrial localization sequence by nickel affinity chromatography and gel filtration; Glycine max [Yi 2012]
- recombinant PCAS-1; Solanum tuberosum [Maruyama 2001]
- recombinant PCAS-2; Solanum tuberosum [Maruyama 2001]
- recombinant soluble N-terminally His-tagged enzyme from Escherichia coli by nickel affinity chromatography; Tetranychus urticae [Wybouw 2014]

Application:
- agriculture (CAS seems to be useful for screening possible novel plant activators for plant protection against pathogens); Solanum lycopersicum [Takahashi 2006]
- agriculture (CAS1 and CAS2 encode Fuji apple beta-CAS homologs, overall nucleotide sequence identity is 89%, whereas coding regions are 93% identical at the nucleotide level and 94% identical at the amino acid level, CAS may play a role in cyanide detoxification in ripening apple fruits); Malus domestica [Han 2007]
- agriculture (enzyme may be responsible for the ability to detoxify cyanide in insect pest and hence responsible for tolerance of the cyanogenic cassava plant, this ability can possibly be compromised by enzyme inhibition, and may lead, in the long term, to the potential use of this enzyme as drug target for pest control); Zonocerus variegatus [Ogunlabi 2007]

Names used:
- AtcysC1; Arabidopsis thaliana [Yamaguchi 2000]
- beta-CAS; Zonocerus variegatus, Hevea brasiliensis [Ogunlabi 2007, Kongsawadworakul 2009]
- beta-cyano-L-alanine synthase; Zonocerus variegatus, Priestia megaterium [Ogunlabi 2007, Gupta 2010]
- beta-cyanoalanine synthase; Solanum tuberosum, Arabidopsis thaliana, Nicotiana tabacum, Digitaria ischaemum, Zonocerus variegatus, Solanum lycopersicum, Malus domestica, Oryza sativa, Echinochloa crus-galli, Priestia megaterium, Hevea brasiliensis [Maruyama 2000, Yamaguchi 2000, Liang 2001, Abdallah 2006, Ogunlabi 2007, Takahashi 2006, Han 2007, Lai 2009, Chon 2008, Gupta 2010, Kongsawadworakul 2009]
- beta-cyanoalanine synthetase; Priestia megaterium [Gupta 2010]
- BsaS; Pieris rapae [van Ohlen 2016]
- Bsas3; Arabidopsis thaliana, Spinacia oleracea [Hatzfeld 2000]
- BsasA; Manihot esculenta [Marrero-Degro 2011]
- BsasB; Manihot esculenta [Marrero-Degro 2011]
- CAS; Solanum tuberosum, Nicotiana tabacum, Solanum lycopersicum, Oryza sativa, Echinochloa crus-galli, Tetranychus urticae, Glycine max, Arabidopsis thaliana [Maruyama 2000, Liang 2003, Takahashi 2006, Lai 2009, Chon 2008, Yu 2012, Wybouw 2014, Yi 2012, Garcia 2014]
- CAS1; Nicotiana tabacum, Malus domestica [Liang 2001, Han 2007]
- CAS2; Malus domestica [Han 2007]
- cyanoalanine synthase; Spinacia oleracea [Warrilow 2002]
- CYS-C1; Arabidopsis thaliana [Garcia 2014]
- L-cysteine hydrogen-sulfide-lyase; Priestia megaterium [Gupta 2010]
- L-cysteine: hydrogen sulphide lyase; Zonocerus variegatus [Ogunlabi 2007]
- O-acetyl-L-serine sulfhydrylase; Geobacillus stearothermophilus [Omura 2003]
- PCAS-1; Solanum tuberosum [Maruyama 2001]
- PCAS-2; Solanum tuberosum [Maruyama 2001]
- Tu-CAS; Tetranychus urticae [Wybouw 2014]

References:
[Ikegami 1989] Ikegami, F.; Takayama, K.; Kurihara, T.; Horiuchi, S.; Tajima, C.; Shirai, R.; Murakoshi, I. Purification and properties of beta-cyano-L-alanine synthase from Vicia angustifolia (1989), Phytochemistry, 28, 2285-2291.
[Ikegami 1988a] Ikegami, F.; Takayama, K.; Murakoshi, I. Purification and properties of beta-cyano-L-alanine synthase from Lathyrus latifolius (1988), Phytochemistry, 27, 3385-3389.
[Ikegami 1988b] Ikegami, F.; Takayama, K.; Tajima, Ch.; Murakoshi, I. Purification and properties of beta-cyano-L-alanine synthase from Spinacia oleracea (1988), Phytochemistry, 27, 2011-2016.
[Wurtele 1985] Wurtele, E.S.; Nikolau, B.J.; Conn, E.E. Subcellular and developmental distribution of beta-cyanoalanine synthase in barley leaves (1985), Plant Physiol., 78, 285-290.
[Wurtele 1984] Wurtele, E.S.; Nikolau, B.J.; Conn, E.E. Tissue distribution of beta-cyanolalanine synthase in leaves (1984), Plant Physiol., 75, 979-982.
[Macadam 1984] Macadam, A.M.; Knowles, C.J. Purification and properties of beta-cyano-L-alanine synthase from the cyanide-producing bacterium Chromobacterium violaceum (1984), Biochim. Biophys. Acta, 786, 123-132.
[Svenson 1977] Svenson, A.; Andersson, B. The application of cyanide-metabolizing enzymes to environmental control. I. Preparation and characterization of rhodanese and beta-cyanoalanine synthase, immobilized on solid supports (1977), Anal. Biochem., 83, 739-745.
[Akopyan 1975] Akopyan, T.N.; Braunstein, A.E.; v.Goryachenkova, E. beta-Cyanoalanine synthase: purification and characterization (1975), Proc. Natl. Acad. Sci. USA, 72, 1617-1621.
[Hendickson 1971] Hendickson, H.R.; Conn, E.E. beta-Cyanoalanine synthase (blue lupine) (1971), Methods Enzymol., 17B, 233-239.
[Guilbault 1972] Guilbault, G.G.; Gutknecht, W.F.; Kuan, S.S.; Cochran, R. Measurement of -cyanoalanine synthase activity using a sulfide ion selective electrode (1972), Anal. Biochem., 46, 200-208.
[Castric 1971] Castric, P.A.; Conn, E.E. Formation of -cyanoalanine by O-acetylserine sulfhydrylase (1971), J. Bacteriol., 108, 132-136.
[Hendrickson 1968] Hendrickson, H.R. The beta-cyanoalanine synthase of blue lupine (1968), Fed. Proc., 27, 593.
[Hendrickson 1969] Hendrickson, H.R.; Conn, E.E. Cyanide metabolism in higher plants. IV. Purification and properties of the beta-cyanolanine synthase of blue lupine (1969), J. Biol. Chem., 244, 2632-2640.
[Stulen 1979] Stulen, I.; Israelstam, G.F.; Oaks, A. Enzymes of asparagine synthesis in maize roots (1979), Planta, 146, 237-241.
[Nahrstedt 1986] Nahrstedt, A.; Davis, R.H. (R) Mandelonitrile and prunasin, the sources of hydrogen cyanide in all stages of Paropsis atomaria (Coleoptera: Chysomelidae) (1986), Z. Naturforsch. C, 41, 928-934.
[Selmar 1988] Selmar, D.; Lieberei, R.; Biehl, B. Mobilization and utilization of cyanogenic glycosides (1988), Plant Physiol., 86, 711-716.
[Wen 1997] Wen, J.Q.; Huang, G.; Liang, W.S.; Liang, H.G. Increase of HCN and beta-cyanoalanine synthase activity during ageing of potato tuber slices (1997), Plant Sci., 125, 147-151.
[Meyers. 1991] Meyers., D.M.; Ahmad, S. Link between L-3-cyanoalanine synthase activity and differential cyanide sensitivity of insects (1991), Biochim. Biophys. Acta, 1075, 195-197.
[Maruyama 1998] Maruyama, A.; Ishizawa, K.; Takagi, T.; Esashi, Y. Cytosolic beta-cyanoalanine synthase activity attributed to cysteine synthases in cocklebur seeds. Purification and characterization of cytosolic cysteine synthases (1998), Plant Cell Physiol., 39, 671-680.
[Hasegawa 1995] Hasegawa, R.; Maruyama, A.; Nakaya, M.; Tsuda, S.; Esashi, Y. The presence of two types of beta-cyanoalanine synthase in germinating seeds and their response to ethylene (1995), Physiol. Plant., 93, 713-718.
[Warrilow 2000] Warrilow, A.G.S.; Hawkesford, M.J. Cysteine synthase (O-acetylserine (thiol) lyase) substrate specificities classify the mitochondrial isoform as a cyanoalanine synthase (2000), J. Exp. Bot., 51, 985-993.
[Maruyama 2001] Maruyama, A.; Saito, K.; Ishizawa, K. beta-Cyanoalanine synthase and cysteine synthase from potato: molecular cloning, biochemical characterization, and spatial and hormonal regulation (2001), Plant Mol. Biol., 46, 749-760.
[Omura 2003] Omura, H.; Kuroda, M.; Kobayashi, M.; Shimizu, S.; Yoshida, T.; Nagasawa, T. Purification, characterization and gene cloning of thermostable O-acetyl-L-serine sulfhydrylase forming b-cyano-L-alanine (2003), J. Biosci. Bioeng., 95, 470-475.
[Warrilow 2002] Warrilow, A.G.; Hawkesford, M.J. Modulation of cyanoalanine synthase and O-acetylserine (thiol) lyases A and B activity by beta-substituted alanyl and anion inhibitors (2002), J. Exp. Bot., 53, 439-445.
[Maruyama 2000] Maruyama, A.; Ishizawa, K.; Takagi, T. Purification and characterization of beta-cyanoalanine synthase and cysteine synthases from potato tubers: are beta-cyanoalanine synthase and mitochondrial cysteine synthase same enzyme? (2000), Plant Cell Physiol., 41, 200-208.
[Yamaguchi 2000] Yamaguchi, Y.; Nakamura, T.; Kusano, T.; Sano, H. Three Arabidopsis genes encoding proteins with differential activities for cysteine synthase and beta-cyanoalanine synthase (2000), Plant Cell Physiol., 41, 465-476.
[Hatzfeld 2000] Hatzfeld, Y.; Maruyama, A.; Schmidt, A.; Noji, M.; Ishizawa, K.; Saito, K. beta-Cyanoalanine synthase is a mitochondrial cysteine synthase-like protein in spinach and Arabidopsis (2000), Plant Physiol., 123, 1163-1171.
[Liang 2001] Liang, W.S.; Li, D.B. The two b-cyanoalanine synthase isozymes of tobacco showed different antioxidative abilities (2001), Plant Sci., 161, 1171-1177.
[Liang 2003] Liang, W.S. Drought stress increases both cyanogenesis and b-cyanoalanine synthase activity in tobacco (2003), Plant Sci., 165, 1109-1115.
[Abdallah 2006] Abdallah, I.; Fischer, A.J.; Elmore, C.L.; Saltveit, M.E.; Zaki, M. Mechanism of resistance to quinclorac in smooth crabgrass (Digitaria ischaemum) (2006), Pestic. Biochem. Physiol., 84, 38-48.
[Ogunlabi 2007] Ogunlabi, O.O.; Agboola, F.K. A soluble beta-cyanoalanine synthase from the gut of the variegated grasshopper Zonocerus variegatus (L.) (2007), Insect Biochem. Mol. Biol., 37, 72-79.
[Takahashi 2006] Takahashi, H.; Ishihara, T.; Hase, S.; Chiba, A.; Nakaho, K.; Arie, T.; Teraoka, T.; Iwata, M.; Tugane, T.; Shibata, D.; Takenaka, S. Beta-cyanoalanine synthase as a molecular marker for induced resistance by fungal glycoprotein elicitor and commercial plant activators (2006), Phytopathology, 96, 908-916.
[Han 2007] Han, S.E.; Seo, Y.S.; Kim, D.; Sung, S.K.; Kim, W.T. Expression of MdCAS1 and MdCAS2, encoding apple beta-cyanoalanine synthase homologs, is concomitantly induced during ripening and implicates MdCASs in the possible role of the cyanide detoxification in Fuji apple (Malus domestica Borkh.) fruits (2007), Plant Cell Rep., 26, 1321-1331.
[Lai 2009] Lai, K.W.; Yau, C.P.; Tse, Y.C.; Jiang, L.; Yip, W.K. Heterologous expression analyses of rice OsCAS in Arabidopsis and in yeast provide evidence for its roles in cyanide detoxification rather than in cysteine synthesis in vivo (2009), J. Exp. Bot., 60, 993-1008.
[Chon 2008] Chon, N.M.; Nishikawa-Koseki, N.; Takeuchi, Y.; Abe, H. Role of ethylene in abnormal shoot growth induced by high concentration of brassinolide in rice seedlings (2008), J. Pestic. Sci., 33, 67-72.
[Gupta 2010] Gupta, N.; Balomajumder, C.; Agarwal, V. Enzymatic mechanism and biochemistry for cyanide degradation: A review (2010), J. Hazard. Mater., 176, 1-13.
[Kongsawadworakul 2009] Kongsawadworakul, P.; Viboonjun, U.; Romruensukharom, P.; Chantuma, P.; Ruderman, S.; Chrestin, H. The leaf, inner bark and latex cyanide potential of Hevea brasiliensis: evidence for involvement of cyanogenic glucosides in rubber yield (2009), Phytochemistry, 70, 730-739.
[Machingura 2010] Machingura, M.; Ebbs, S. Increased ?-cyanoalanine synthase and asparaginase activity in nitrogen-deprived wheat exposed to cyanide (2010), J. Plant Nutr. Soil Sci., 173, 808-810.
[Garcia 2010] Garcia, I.; Castellano, J.M.; Vioque, B.; Solano, R.; Gotor, C.; Romero, L.C. Mitochondrial beta-cyanoalanine synthase is essential for root hair formation in Arabidopsis thaliana (2010), Plant Cell, 22, 3268-3279.
[Marrero-Degro 2011] Marrero-Degro, J.; Marcano-Velazquez, J.; Siritunga, D. Isolation and Characterization of novel beta-cyanoalanine synthase and cysteine synthase genes from cassava (2011), Plant Mol. Biol. Rep., 29, 514-524.
[Yu 2012] Yu, X.Z.; Lu, P.C.; Yu, Z. On the role of beta-cyanoalanine synthase (CAS) in metabolism of free cyanide and ferri-cyanide by rice seedlings (2012), Ecotoxicology, 21, 548-556.
[Wybouw 2014] Wybouw, N.; Dermauw, W.; Tirry, L.; Stevens, C.; Grbic, M.; Feyereisen, R.; Van Leeuwen, T. A gene horizontally transferred from bacteria protects arthropods from host plant cyanide poisoning (2014), eLife, 3, e02365.
[Yi 2012] Yi, H.; Juergens, M.; Jez, J.M. Structure of soybean beta-cyanoalanine synthase and the molecular basis for cyanide detoxification in plants (2012), Plant Cell, 24, 2696-2706.
[Garcia 2014] Garcia, I.; Gotor, C.; Romero, L.C. Beyond toxicity: A regulatory role for mitochondrial cyanide (2014), Plant Signal. Behav., 9, e27612.
[Stauber 2012] Stauber, E.J.; Kuczka, P.; van Ohlen, M.; Vogt, B.; Janowitz, T.; Piotrowski, M.; Beuerle, T.; Wittstock, U. Turning the mustard oil bomb into a cyanide bomb: aromatic glucosinolate metabolism in a specialist insect herbivore (2012), PLoS ONE, 7, e35545.
[van Ohlen 2016] van Ohlen, M.; Herfurth, A.M.; Kerbstadt, H.; Wittstock, U. Cyanide detoxification in an insect herbivore Molecular identification of beta-cyanoalanine synthases from Pieris rapae (2016), Insect Biochem. Mol. Biol., 70, 99-110 .